# Velpatasvir Predicted Metabolism Pathway new (PW176161)

Organism: Homo sapiens
Category: Metabolic

## Summary
Metabolites of Velpatasvir are predicted with biotransformer.

## Proteins
Cytochrome P450 3A4 (CYP3A4, P08684)

## Compounds and other labels in the diagram
Liver

## References
PMID 35536252